FMN (cpd00050) in ModelSEED biochemistry

formula C17H19N4O9P, charge -2, mass 455.0; SMILES Cc1cc2nc3c(=O)[nH]c(=O)[n-]c3[n+](C[C@H](O)[C@H](O)[C@H](O)COP(=O)([O-])[O-])c2cc1C; InChIKey ANKZYBDXHMZBDK-SCRDCRAPSA-L

Synonyms: 1-deoxy-1-(7,8-dimethyl-2,4-dioxo-2H-benzo[g]pteridin-3-id-10(4H)-yl)-5-O-phosphonato-D-ribitol; 7,8-dimethyl-2,4-dioxo-10-[(2S,3S,4R)-2,3,4-trihydroxy-5-(phosphonatooxy)pentyl]-2H,3H,4H,10H-benzo[g]pteridin-3-ide; FMN trianion; Flavin mononucleotide; Flavin_mononucleotide; Riboflavin-5-phosphate; flavin mononucleotide; flavin mononucleotide trianion

KEGG C00061; MetaCyc FMN; ChEBI 58210; BiGG fmn

Formed in:
- H2O + FAD => AMP + FMN + 2 H+ (rxn00121, EC 3.6.1.18, 3.6.1.9)
- ATP + Riboflavin <=> ADP + FMN + H+ (rxn00392, EC 2.7.1.26)
- Glucose-1-phosphate + Riboflavin <=> D-Glucose + FMN (rxn00393, EC 2.7.1.42)
- FMNH2 + 2 Cob(I)yrinate diamide => FMN + 3 H+ + 2 Cob(II)yrinate diamide (rxn03533, EC 1.16.8.1)
- NAD + FMNH2 <=> NADH + FMN + H+ (rxn03974, EC 1.5.1.-, 1.5.1.29)
- NADP + FMNH2 <=> NADPH + FMN + H+ (rxn03975, EC 1.5.1.-, 1.5.1.29)
- O2 + Taurine + FMNH2 => H2O + FMN + Sulfite + Aminoacetaldehyde (rxn05737, EC 1.14.14.5)
- O2 + FMNH2 + RCHO <=> H2O + Carboxylic acid + FMN + hn (rxn06408, EC 1.14.14.3)
- O2 + FMNH2 + Alkanesulfonate <=> H2O + FMN + Sulfite + RCHO (rxn07204, EC 1.14.14.5)
- FMNH2 + 2 Aerobactin <=> FMN + 2 H+ + 2 Fe+2 + 2 aerobactin minus Fe3 (rxn08146)
- FMNH2 + 2 coprogen => FMN + 2 H+ + 2 Fe+2 + 2 coprogen unloaded (no Fe(III)) (rxn08248)
- O2 + FMNH2 + Isethionate => H2O + FMN + Sulfite + Glycolaldehyde (rxn08467, EC 1.14.14.5)
- O2 + FMNH2 + methanesulfonate => H2O + FMN + Formaldehyde + Sulfite (rxn08468, EC 1.14.14.34)
- O2 + FMNH2 + ethanesulfonate => H2O + FMN + Acetaldehyde + Sulfite (rxn08469)
- O2 + FMNH2 + butanesulfonate => H2O + FMN + Sulfite + Butanal (rxn08470, EC 1.14.14.5)
- O2 + FMNH2 + Sulfoacetate => H2O + Glyoxalate + FMN + Sulfite (rxn08471)
- FMNH2 + 2 Fe(III)hydroxamate <=> FMN + 2 H+ + 2 Fe+2 + 2 Fe(III)hydoxamate, unloaded (rxn08486)
- 4 H+ + FMNH2 + 2 Ferrichrome => FMN + 2 Fe+2 + 2 Ferrichrome minus Fe(III) (rxn08496)
- FMNH2 + 2 Fe-enterochlin => FMN + 2 H+ + 2 Enterobactin + 2 Fe+2 (rxn08504)
- 4 H+ + FMNH2 + 2 Ferroxamine <=> FMN + 2 Fe+2 + 2 ferroxamine minus Fe(3) (rxn08512)
- FAD [inside] + FMN [outside] <=> FAD [outside] + FMN [inside] (rxn09755)
- O2 + FMNH2 + hexanesulfonate => H2O + FMN + Sulfite + hexanal (rxn10067)
- 5-10-Methylenetetrahydrofolate + dUMP + FMNH2 => FMN + Tetrahydrofolate + dTMP (rxn11007, EC 2.1.1.45)
- O2 + FMNH2 + sulfonate <=> H2O + FMN + Sulfite (rxn11183)
- FMNH2 + 2 Cob(II)yrinate diamide => FMN + 3 H+ + 2 Cob(I)yrinate diamide (rxn11650, EC 1.16.8.1)
- O2 + 1-Octanal + FMNH2 => H2O + FMN + H+ + octanoate (rxn12232)
- O2 + FMNH2 + pentanesulfonate => H2O + FMN + Sulfite + pentanal (rxn12779)
- CTP + Riboflavin <=> FMN + H+ + CDP (rxn14039, EC 2.7.1.161)
- O2 + H+ + FMNH2 + Ethylnitronate => H2O + FMN + Acetaldehyde + Nitrite (rxn14250, EC 1.13.12.16)
- Glucose-1-phosphate + Riboflavin <=> FMN + beta-D-Glucose (rxn15051, EC 2.7.1.42)
- Glucose-1-phosphate + Riboflavin <=> FMN + alpha-D-Glucose (rxn15052, EC 2.7.1.42)
- O2 + FMNH2 + gamma-L-Glutamyl-4-aminobutyryl-ACP <=> H2O + FMN + gamma-L-Glutamyl-4-amino-2-hydroxybutyryl-ACP (rxn15862, EC 1.14.14.-, 1.14.14.13)
- O2 + FMNH2 + Dihydrokalafungin dihydroquinone form => H2O + FMN + DHK-OH (rxn16162, EC 1.14.14.-)
- O2 + FMNH2 + 5-Deoxodihydrokalafungin => H2O + FMN + 2 H+ + Dihydrokalafungin (rxn16163, EC 1.14.14.-)
- O2 + FMNH2 + Triglycollamic acid => H2O + Glyoxalate + FMN + Iminodiacetate (rxn16639, EC 1.14.14.10)
- O2 + FMNH2 + 3-Hydroxy-9,10-secoandrosta-1,3,5(10)-triene-9,17-dione => H2O + FMN + 3,4-Dihydroxy-9,10-secoandrosta-1,3,5(10)-triene-9,17-dione (rxn16660, EC 1.14.14.12)
- O2 + Uracil + FMNH2 => FMN + (Z)-3-Ureidoacrylate peracid (rxn16776, EC 1.14.99.46)
- O2 + Thymine + FMNH2 => FMN + (Z)-2-Methylureidoacrylate peracid (rxn16777, EC 1.14.99.46)
- O2 + FMNH2 + Aldehydes <=> H2O + FMN + hn + Carboxylates (rxn19132, EC 1.14.14.3)
- FMNH2 + NAD-P-OR-NOP <=> FMN + H+ + NADH-P-OR-NOP (rxn19711, EC 1.5.1.39)
- O2 + FMNH2 + 4-gamma-glutamylamino-butanoyl-BtrI <=> H2O + FMN + 2-H-4-G-glutamylamino-butanoyl-BtrI (rxn23476, EC 1.14.14.-, 1.14.14.13)
- O2 + FMNH2 + Dimethyl sulfone => FMN + Formaldehyde + 3 H+ + methanesulfonate (rxn25828)
- O2 + FMNH2 + Alkanesulfonates <=> H2O + FMN + Sulfite + Aldehydes (rxn26030, EC 1.14.14.5)
- FMN [inside] <=> FMN [outside] (rxn31949)
- 2 O2 + 2 FMNH2 + Dimethyl sulfone => 2 H2O + 2 FMN + Formaldehyde + H+ + methanesulfonate (rxn40080)
- O2 + FMNH2 + Long-chain aldehyde <=> H2O + FMN + Higher fatty acid + hn (rxn40320)
- O2 + FMNH2 + 3,6-diketocamphane => H2O + FMN + 5-Oxo-1,2-campholide (rxn40971, EC 1.14.14.155)
- O2 + FMNH2 + ethylenediaminetriacetate => H2O + Glyoxalate + FMN + ethylenediamine-N,N'-diacetate (rxn41505)
- O2 + FMNH2 + Dibenzothiophene => H2O + FMN + DBTO (rxn41663)
- O2 + 2 FMNH2 + DBTO2 => H2O + 2 FMN + H+ + 2'-Hydroxybiphenyl-2-sulfinate (rxn42153, EC 1.14.14.22)
- O2 + FMNH2 + Isobutylamine => H2O + FMN + H+ + N-(2-methylpropyl)hydroxylamine (rxn42537)
- O2 + FMNH2 + 2,5-Diketocamphane => H2O + FMN + 5-Oxo-1,2-campholide (rxn43043, EC 1.14.14.108)
- O2 + FMNH2 + 5-Deoxodihydrokalafungin => H2O + FMN + Dihydrokalafungin dihydroquinone form (rxn43719)
- O2 + EDTA + FMNH2 => H2O + Glyoxalate + FMN + H+ + ethylenediaminetriacetate (rxn43806)
- O2 + FMNH2 + 5-hydroxyadamantan-2-one => H2O + FMN + 1-hydroxy-4-oxahomoadamantan-5-one (rxn44481)
- O2 + FMNH2 + 2-adamantanone => H2O + FMN + 4-oxahomoadamantan-5-one (rxn44711)
- O2 + FMNH2 + Medermycin => H2O + FMN + mederrhodin A (rxn44791)
- O2 + FMNH2 + Dimethyl sulfone => H2O + FMN + Formaldehyde + H+ + methanesulfinate (rxn45564, EC 1.14.14.35)
- 2 O2 + EDTA + 2 FMNH2 => 2 H2O + 2 Glyoxalate + 2 FMN + H+ + ethylenediamine-N,N'-diacetate (rxn45580, EC 1.14.14.33)
- O2 + FMNH2 + MOPS => H2O + FMN + Sulfite + 3-(N-morpholino)propanal (rxn45854)
- O2 + FMNH2 + Long-Chain-Aldehydes <=> H2O + FMN + H+ + hn + Long-Chain-Fatty-Acids (rxn46291, EC 1.14.14.3)
- O2 + FMNH2 + methanesulfinate => H2O + FMN + methanesulfonate (rxn46387)
- 2 O2 + 2 FMNH2 + Dibenzothiophene => 2 H2O + 2 FMN + DBTO2 (rxn46929, EC 1.14.14.21)
- O2 + FMNH2 + DBTO => H2O + FMN + DBTO2 (rxn48049)
- O2 + FMNH2 + Long-Chain-Alkanes <=> H2O + FMN + Long-chain-alcohols (rxn48419, EC 1.14.14.28)
- 16 H2O + 16 ATP + N2 + 4 FMNH2 => 16 ADP + 16 Phosphate + 2 NH3 + 4 FMN + 14 H+ + H2 (rxn48581)
- NADH + O2 + FMNH2 + DBTO2 => H2O + NAD + FMN + 2'-Hydroxybiphenyl-2-sulfinate (rxn48745)
- O2 + Gynesine + FMNH2 => FMN + (Z)-2-((N-methylformamido)methylene)-5-hydroxybutanolactone (rxn49117)
- O2 + FMNH2 + RCHO <=> H2O + Carboxylic acid + FMN + 2 H+ + Sulfur-Acceptors (rxn49124)
- NADH + H+ + FMN-N(5)-oxide => H2O + NAD + FMN (rxn49302)
- O2 + FMNH2 + Alkanesulfonate <=> H2O + FMN + Sulfite + an_aldehyde (rxn49525)
- FMNH2 + 2 Cob(II)yrinate diamide => FMN + 3 H+ + 2 cob(I)yrinate a,c diamide (rxn49612)
- O2 + Nitroethane + FMNH2 => H2O + FMN + Acetaldehyde + Nitrite (rxn49774)
- NADH + O2 + Uracil + FMNH2 => H2O + NAD + FMN + Ureidoacrylate (rxn50011)
- NADH + O2 + Thymine + FMNH2 => H2O + NAD + FMN + (Z)-2-methylureidoacrylate (rxn50013)
- O2 + FMNH2 + 3-hydroxy-9,10-secoandrosta-1,3,5(10)-triene-9,17-dione => H2O + FMN + 3,4-Dihydroxy-9,10-secoandrosta-1,3,5(10)-triene-9,17-dione (rxn50025)
- O2 + FMNH2 + 3,17-dihydroxy-9,10-secoandrost-1,3,5(10)-triene-9-one => H2O + FMN + 3,4,17-trihydroxy-9,10-secoandrost-1,3,5(10)-triene-9-one (rxn52195)
- O2 + H+ + FMNH2 + RH <=> H2O + FMN + Alcohol (rxn52741)
- O2 + FMNH2 + 4-(gamma-L-glutamylamino)butanoy-[BtrI ACP] <=> H2O + FMN + H+ + 4-(gamma-L-glutamylamino)-(2S)-2-hydroxybutanoyl-[BtrI ACP] (rxn53606)
- O2 + 4-Hydroxyphenylacetate + FMNH2 => H2O + FMN + Homoprotocatechuate (rxn54751)
- FMNH2 + dehydro coenzyme F420-0 => FMN + Coenzyme F420-0 (rxn54859)
- H2O + a 5'-end FAD-phospho-ribonucleoside in mRNA <=> FMN + 2 H+ + a 5'-end phospho-adenosine-phospho-ribonucleoside in mRNA (rxn56352)
- O2 + FMNH2 + sulfoquinovose => H2O + FMN + Sulfite + 6-dehydro-D-glucose (rxn56992)
Consumed in:
- ATP + FMN + H+ <=> PPi + FAD (rxn00122, EC 2.7.7.2)
- H2O + FMN => Phosphate + Riboflavin (rxn00391, EC 3.1.3.-, 3.1.3.102)
- FMN + (S)-4-Hydroxymandelate <=> FMNH2 + 4-Hydroxybenzoylformate (rxn04482)
- FMN + (S)-Mandelate <=> FMNH2 + Benzoylformate (rxn07479, EC 1.1.99.31)
- CoA + Pyruvate + FMN + H+ <=> CO2 + Acetyl-CoA + FMNH2 (rxn10951, EC 1.2.7.1)
- 0.07 NAD + 0.07 NADP + 0.08 CoA + 0.07 FAD + 0.08 Pyridoxal phosphate + 0.08 S-Adenosyl-L-methionine + 0.08 Heme + 0.07 FMN + 0.08 TPP + 0.08 Tetrahydrofolate + 0.08 Siroheme + 0.08 Bactoprenyl diphosphate + 0.08 Q <=> 0.61 generic cofactor molecule (mass) (rxn12214)
- 0.07 NAD + 0.07 NADP + 0.08 CoA + 0.07 FAD + 0.08 Pyridoxal phosphate + 0.08 S-Adenosyl-L-methionine + 0.08 Heme + 0.07 FMN + 0.08 TPP + 0.08 Tetrahydrofolate + 0.08 Siroheme + 0.08 Bactoprenyl diphosphate + 0.08 Ubiquinone-8 <=> 0.61 generic cofactor molecule (mass) (rxn12496)
- FMN + 2-amino-2-deoxyisochorismic acid => H+ + FMNH2 + 3-(1-Carboxyvinyloxy)anthranilate (rxn16403, EC 1.3.99.24)
- NADH + O2 + FMN + actinorhodin intermediate => NAD + FMNH2 + Actinorhodin (rxn26497)
- O2 + FMN => H2O + 8-demethyl-8-formylriboflavin 5'-phosphate (rxn42408)
- H2O + O2 + L-Glutamate + FMN + 3 Acceptor <=> CO2 + 2-Oxoglutarate + H+ + 3 Donor-H2 + 8-amino-8-demethylriboflavin 5'-phosphate (rxn46238, EC 2.6.1.114)
- H2O + O2 + L-Glutamate + FMN + 3 Sulfur-Acceptors <=> CO2 + 2-Oxoglutarate + 7 H+ + 3 Donor-H2 + 8-amino-8-demethylriboflavin 5'-phosphate (rxn53804)
- FMN + an L-cysteinyl-[PCP2 domain within HctE NRPS] + 2-[(7,7-dichloro-3-hydroxy-2-methyloctanoyl)oxy]-3-hydroxy-3-methylbutanoyl-[PCP1 domain within HctE NRPS] <=> H2O + H+ + FMNH2 + a holo PCP1 domain within [HctE NRPS] + hectochlorin intermediate-[HctE NRPS] (rxn57640)